Organism: Homo sapiens
Source: CORUM
Cell line: human glioblastoma cell line LN-18; postmortem human brain
Purification: coimmunoprecipitation; confocal microscopy
Reference: PMID 34966948

Subunits (2):
- CPE (carboxypeptidase E): Carboxypeptidase E
- HTR1E (5-hydroxytryptamine receptor 1E): 5-hydroxytryptamine receptor 1E

Complex: CPE-HTR1E complex
The interaction between neurotrophic factor-alpha1 (NF-alpha1/carboxypeptidase E, CPE), and the 5-HTR1E GPCR, a member of the serotonin receptor family with previously unknown function in the brain, produces a strong effect on promoting neuronal survival during oxidative and neurotoxic stress (PMID: 34966948).
Functions: G protein-coupled receptor signaling pathway; serotonin receptor signaling pathway
